Text mining of the figure suggests these Homo sapiens genes: AREG, LHCGR, ERBB2, ERBB3, EREG, NRG1

Caption: Signaling pathways activated by the LH surge in ovulatory follicles. LH activates multiple signaling pathways, including protein kinase A (PKA), protein kinase C (PKC), phosphatidylinositol 3-kinase (PI3K), and p38MAPK. LH also activates the epidermal growth factor receptor (EGFR) signaling pathway through the rapid induction of EGF-like factor expression and shedding of existing EGF-like factors from the membrane. Bold arrows emphasize the importance of PKA and EGFR signaling pathways in granulosa cells of ovulatory follicles. AC, adenylyl cyclase; AKT, Akt/protein kinase B; CREB, cAMP response element binding protein; DAG, 1,2-diacylglycerol; IP3, inositol 1,4,5-triphosphate; MEK, mitogen-activated protein kinase kinase; MMP, matrix metalloproteinase; PIP2, phosphatidylinositol 4,5-bisphosphate; PIP3, phosphatidylinositol 3,4,5-trisphosphate; PLC, phospholipase C.
Paper: Ovulation: Parallels With Inflammatory Processes. Diane M Duffy, et al. Endocr Rev. 2019 Apr;40(2):369-416. PMC6405411, Figure 6
Pathway figure: Signaling pathways activated by the LH surge in ovulatory follicles
